Curated chemical-gene interactions, Comparative Toxicogenomics Database
Organism: Mus musculus

The compound results in increased expression of mRNA:
- Adipoq, Cd36 (PMID 23150725)

The compound results in decreased expression of protein:
- Ins1 (PMID 23150725)

Compound: chiglitazar (MeSH C515629)
